Staurosporine
Rattus norvegicus, Comparative Toxicogenomics Database, MeSH D019311

Staurosporine results in increased phosphorylation of protein:
- Akt1 (PMID 11306697)
- Ctnnb1 (PMID 19741129)
- Jun (PMID 9751194)

Staurosporine affects the expression of mRNA:
- Bax, Bcl2l1 (PMID 11296547)

Staurosporine affects the localization of protein:
- Bax (PMID 15961378)
- Ppp2r2b (PMID 18940801)

Staurosporine results in increased activity of protein:
- Casp3 (PMID 11296547)
- Casp7 (PMID 19406941)

Staurosporine results in decreased activity of protein:
- Edn1 (PMID 15464066)
- Slc1a1 (PMID 17382927)

Staurosporine results in decreased expression of protein:
- Edf1 (PMID 12729799)
- Ret (PMID 17555550)

Staurosporine results in decreased expression of mRNA:
- Atp2a2 (PMID 10625299)

Staurosporine results in increased cleavage of protein:
- Casp3 (PMID 28747609)

Staurosporine binds to protein:
- Chrm3 (PMID 12435818)

Staurosporine results in increased expression of mRNA:
- Cyp2e1 (PMID 11306697)

Staurosporine affects the activity of protein:
- Igf1 (PMID 11548882)

Staurosporine results in decreased activity of:
- Kng1 (PMID 1334751)

Staurosporine results in increased expression of protein modified form:
- Parp1 (PMID 22639866)

Staurosporine results in decreased phosphorylation of protein alternative form:
- Ptger3 (PMID 15937517)

Staurosporine results in increased expression of protein:
- Tnfrsf4 (PMID 9766631)

Interactions in context:
- Staurosporine promotes the reaction [INS1 protein results in increased phosphorylation of AKT1 protein] (PMID 11306697)
- BCL2L1 gene mutant form results in decreased susceptibility to Staurosporine (PMID 10970895)
- 3-methyladenine promotes the reaction [Staurosporine results in increased cleavage of CASP3 protein] (PMID 16497721)
- EGF protein inhibits the reaction [Staurosporine results in increased activity of CASP3 protein] (PMID 19406941)
- HR protein inhibits the reaction [Staurosporine results in increased activity of CASP3 protein] (PMID 20886113)
- Ibuprofen inhibits the reaction [Staurosporine results in increased activity of CASP3 protein] (PMID 11296547)
- IGF1 protein inhibits the reaction [Staurosporine results in increased activity of CASP3 protein] (PMID 19406941)
- nimesulide inhibits the reaction [Staurosporine results in increased activity of CASP3 protein] (PMID 11296547)
- Sirolimus inhibits the reaction [Staurosporine results in increased cleavage of CASP3 protein] (PMID 16497721)
- EGF protein inhibits the reaction [Staurosporine results in increased activity of CASP7 protein] (PMID 19406941)
- IGF1 protein inhibits the reaction [Staurosporine results in increased activity of CASP7 protein] (PMID 19406941)
- 3-methyladenine promotes the reaction [Staurosporine results in increased cleavage of CASP9 protein] (PMID 16497721)
- Sirolimus inhibits the reaction [Staurosporine results in increased cleavage of CASP9 protein] (PMID 16497721)
- Staurosporine inhibits the reaction [[CXCL8 protein binds to and results in increased activity of CXCR1 protein] which results in increased phosphorylation of and affects the localization of CCR5 protein] (PMID 12594210)
- Staurosporine inhibits the reaction [CRH protein inhibits the reaction [CGB3 protein results in increased chemical synthesis of Cyclic AMP]] (PMID 2153673)
- Staurosporine inhibits the reaction [Tetradecanoylphorbol Acetate inhibits the reaction [CGB3 protein results in increased chemical synthesis of Cyclic AMP]] (PMID 2153673)
- Staurosporine inhibits the reaction [[CXCL8 protein binds to and results in increased activity of CXCR1 protein] which results in increased phosphorylation of CXCR4 protein] (PMID 12594210)
- Staurosporine inhibits the reaction [benz(a)anthracene results in increased activity of CYP1A1 protein] (PMID 7587946)
- Staurosporine inhibits the reaction [Benzo(a)pyrene results in increased expression of CYP1A1 protein] (PMID 9395520)
- Staurosporine inhibits the reaction [Omeprazole results in increased expression of CYP1A1 protein] (PMID 9395520)
- Staurosporine inhibits the reaction [INS1 protein results in decreased expression of CYP2E1 mRNA] (PMID 11306697)
- Staurosporine inhibits the reaction [Particulate Matter results in increased expression of EDNRB mRNA] (PMID 20561571)
- Staurosporine inhibits the reaction [Particulate Matter results in increased expression of EDNRB protein] (PMID 20561571)
- EPO protein results in decreased susceptibility to Staurosporine (PMID 15816862)
- tin mesoporphyrin inhibits the reaction [EPO protein results in decreased susceptibility to Staurosporine] (PMID 15816862)
- Staurosporine inhibits the reaction [Acetaldehyde results in increased expression of FN1 mRNA] (PMID 7945571)
- Staurosporine inhibits the reaction [Acetaldehyde results in increased expression of FOS mRNA] (PMID 7945571)
- Staurosporine inhibits the reaction [Cadmium Chloride results in increased expression of FOS mRNA] (PMID 9417049)
- Staurosporine inhibits the reaction [diphenylditelluride results in increased phosphorylation of GFAP protein] (PMID 21879721)
- Staurosporine inhibits the reaction [benz(a)anthracene results in increased activity of GSTA2 protein] (PMID 7587946)
- HR protein inhibits the reaction [Staurosporine results in increased expression of TP53 protein] (PMID 20886113)
- Staurosporine inhibits the reaction [IL4 protein promotes the reaction [Ionomycin results in increased expression of TNFRSF4 protein]] (PMID 9766631)
- Staurosporine inhibits the reaction [Tetradecanoylphorbol Acetate promotes the reaction [IL4 protein results in increased expression of TNFRSF4 protein]] (PMID 9766631)
- Staurosporine inhibits the reaction [INS protein results in increased uptake of cobaltous chloride] (PMID 14622148)
- Staurosporine inhibits the reaction [Acetaldehyde results in increased expression of JUN mRNA] (PMID 7945571)
- Staurosporine inhibits the reaction [diphenylditelluride results in increased phosphorylation of MAPK1 protein] (PMID 21879721)
- Staurosporine inhibits the reaction [diphenylditelluride results in increased phosphorylation of MAPK3 protein] (PMID 21879721)
- Staurosporine inhibits the reaction [oxophenylarsine results in increased phosphorylation of MAPT protein] (PMID 10737602)
- Staurosporine inhibits the reaction [MBF1 protein results in increased secretion of NPPA protein] (PMID 12729799)
- Staurosporine inhibits the reaction [diphenylditelluride results in increased phosphorylation of NEFL protein] (PMID 21879721)
- Staurosporine inhibits the reaction [diphenylditelluride results in increased phosphorylation of NEFM protein] (PMID 21879721)
- Staurosporine inhibits the reaction [NGF protein results in increased uptake of Calcium] (PMID 1374475)
- Staurosporine inhibits the reaction [ginsenoside Rg3 results in increased expression of NOS2 protein] (PMID 14534150)
- Staurosporine inhibits the reaction [benz(a)anthracene results in increased activity of NQO1 protein] (PMID 7587946)
- Staurosporine inhibits the reaction [Histamine results in increased expression of NTF3 protein] (PMID 21276809)
- Staurosporine inhibits the reaction [imetit results in increased expression of NTF3 protein] (PMID 21276809)
- Staurosporine inhibits the reaction [methylhistaprodifen results in increased expression of NTF3 protein] (PMID 21276809)
- Staurosporine inhibits the reaction [Neurotransmitter Agents results in increased expression of NTF3 protein] (PMID 19854260)
- [linsidomine co-treated with Staurosporine] results in decreased expression of PRKCA protein (PMID 11994256)
- Staurosporine inhibits the reaction [Heptachlor affects the localization of PRKCA protein] (PMID 14678745)
- Staurosporine inhibits the reaction [linsidomine results in increased phosphorylation of PRKCA protein] (PMID 11994256)
- Staurosporine inhibits the reaction [Tetradecanoylphorbol Acetate affects the localization of PRKCA protein] (PMID 14678745)
- Staurosporine inhibits the reaction [Heptachlor affects the localization of PRKCD protein] (PMID 14678745)
- Staurosporine inhibits the reaction [Tetradecanoylphorbol Acetate affects the localization of PRKCD protein] (PMID 14678745)
- Staurosporine inhibits the reaction [Tetradecanoylphorbol Acetate results in increased phosphorylation of PTGER3 protein alternative form] (PMID 15937517)
- Staurosporine inhibits the reaction [Pregabalin results in increased activity of SLC1A1 protein] (PMID 22511482)
- Staurosporine inhibits the reaction [Progesterone results in increased activity of SLC1A1 protein] (PMID 23602688)
- Staurosporine inhibits the reaction [Tetrachlorodibenzodioxin results in decreased expression of SLC1A2 protein] (PMID 26988466)
- Staurosporine inhibits the reaction [tert-Butylhydroperoxide affects the localization of TJP1 protein] (PMID 16716901)
- Staurosporine inhibits the reaction [Ionomycin promotes the reaction [Tetradecanoylphorbol Acetate results in increased expression of TNFRSF4 protein]] (PMID 9766631)
- Staurosporine inhibits the reaction [Tetradecanoylphorbol Acetate results in increased expression of TNFRSF4 protein] (PMID 9766631)
- Staurosporine promotes the reaction [Mercuric Chloride results in increased expression of TNFRSF4 protein] (PMID 9766631)
- 4,4'-Diisothiocyanostilbene-2,2'-Disulfonic Acid inhibits the reaction [Staurosporine promotes the reaction [VDAC1 protein binds to VDAC1 protein]] (PMID 20937774)
- Staurosporine promotes the reaction [VDAC1 protein binds to VDAC1 protein] (PMID 20937774)
- Staurosporine inhibits the reaction [diphenylditelluride results in increased phosphorylation of VIM protein] (PMID 21879721)

Effects on cell and tissue processes:
- Colforsin inhibits the reaction [Staurosporine results in increased apoptotic DNA fragmentation], in Heart Ventricles, Myocytes, Cardiac, Cells, Cultured (PMID 11093795)
- Epinephrine inhibits the reaction [Staurosporine results in increased apoptotic DNA fragmentation], in Heart Ventricles, Myocytes, Cardiac, Cells, Cultured (PMID 11093795)
- Genistein inhibits the reaction [Epinephrine inhibits the reaction [Staurosporine results in increased apoptotic DNA fragmentation]], in Heart Ventricles, Myocytes, Cardiac, Cells, Cultured (PMID 11093795)
- Heparin inhibits the reaction [Staurosporine results in increased apoptotic DNA fragmentation], in Mesangial Cells (PMID 10469363)
- Isoproterenol inhibits the reaction [Staurosporine results in increased apoptotic DNA fragmentation], in Heart Ventricles, Myocytes, Cardiac, Cells, Cultured (PMID 11093795)
- Propranolol inhibits the reaction [Colforsin inhibits the reaction [Staurosporine results in increased apoptotic DNA fragmentation]], in Heart Ventricles, Myocytes, Cardiac, Cells, Cultured (PMID 11093795)
- Propranolol inhibits the reaction [Isoproterenol inhibits the reaction [Staurosporine results in increased apoptotic DNA fragmentation]], in Heart Ventricles, Myocytes, Cardiac, Cells, Cultured (PMID 11093795)
- Staurosporine results in increased apoptotic DNA fragmentation, in Microvessels, Endothelium, Cells, Cultured (PMID 15909127)
- Staurosporine results in increased apoptotic DNA fragmentation, in Mesangial Cells (PMID 10469363)
- Staurosporine results in increased apoptotic DNA fragmentation, in Heart Ventricles, Myocytes, Cardiac, Cells, Cultured (PMID 11093795)
- 2-(4-morpholinyl)-8-phenyl-4H-1-benzopyran-4-one inhibits the reaction [IGF1 protein inhibits the reaction [Staurosporine results in increased apoptotic process]], in Leydig Cells (PMID 19406941)
- Colforsin inhibits the reaction [Staurosporine results in increased apoptotic process], in Heart Ventricles, Myocytes, Cardiac, Cells, Cultured (PMID 11093795)
- Cycloheximide inhibits the reaction [Staurosporine results in increased apoptotic process], in Hippocampus, Neurons, Cells, Cultured (PMID 20561156)
- Dexmedetomidine inhibits the reaction [Staurosporine results in increased apoptotic process], in Cerebral Cortex, Neurons, Cells, Cultured (PMID 20003127)
- Dihydrotestosterone inhibits the reaction [Staurosporine results in increased apoptotic process], in Hippocampus, Neurons, Cells, Cultured (PMID 20561156)
- EGF protein inhibits the reaction [Staurosporine results in increased apoptotic process], in Leydig Cells (PMID 19406941)
- Epinephrine inhibits the reaction [Staurosporine results in increased apoptotic process], in Heart Ventricles, Myocytes, Cardiac, Cells, Cultured (PMID 11093795)
- Genistein inhibits the reaction [Epinephrine inhibits the reaction [Staurosporine results in increased apoptotic process]], in Heart Ventricles, Myocytes, Cardiac, Cells, Cultured (PMID 11093795)
- Heparin inhibits the reaction [Staurosporine results in increased apoptotic process], in Mesangial Cells (PMID 10469363)
- IGF1 protein inhibits the reaction [Staurosporine results in increased apoptotic process], in Leydig Cells (PMID 19406941)
- Isoproterenol inhibits the reaction [Staurosporine results in increased apoptotic process], in Heart Ventricles, Myocytes, Cardiac, Cells, Cultured (PMID 11093795)
- Propranolol inhibits the reaction [Colforsin inhibits the reaction [Staurosporine results in increased apoptotic process]], in Heart Ventricles, Myocytes, Cardiac, Cells, Cultured (PMID 11093795)
- Propranolol inhibits the reaction [Isoproterenol inhibits the reaction [Staurosporine results in increased apoptotic process]], in Heart Ventricles, Myocytes, Cardiac, Cells, Cultured (PMID 11093795)
- Staurosporine results in increased apoptotic process, in Microvessels, Endothelium, Cells, Cultured (PMID 15909127)
- Staurosporine results in increased apoptotic process, in Leydig Cells (PMID 19406941)
- Staurosporine results in increased apoptotic process, in Cerebral Cortex, Neurons, Cells, Cultured (PMID 20003127)
- Staurosporine results in increased apoptotic process, in Neurons, Cells, Cultured (PMID 19741129)
- Staurosporine results in increased apoptotic process, in Mesangial Cells (PMID 10469363)
- Staurosporine results in increased apoptotic process, in Heart Ventricles, Myocytes, Cardiac, Cells, Cultured (PMID 11093795)
- Staurosporine results in increased apoptotic process, in Hippocampus, Neurons, Cells, Cultured (PMID 20561156)
- Staurosporine results in increased apoptotic process, in Bone and Bones, Cell Line, Tumor (PMID 15809080)
- Staurosporine results in increased apoptotic process, in Fibroblasts, Cell Line (PMID 10506188)
- Testosterone inhibits the reaction [Staurosporine results in increased apoptotic process], in Hippocampus, Neurons, Cells, Cultured (PMID 20561156)
- U 0126 inhibits the reaction [EGF protein inhibits the reaction [Staurosporine results in increased apoptotic process]], in Leydig Cells (PMID 19406941)
- ATG7 protein affects the reaction [Staurosporine results in increased autophagy of mitochondrion], in Brain, Neurons, Cells, Cultured (PMID 24036476)
- Staurosporine results in increased autophagy of mitochondrion, in Brain, Neurons, Cells, Cultured (PMID 24036476)
- [Staurosporine results in increased autophagy of mitochondrion] which affects the localization of Cardiolipins, in Brain, Neurons, Cells, Cultured, Mitochondrial Membranes (PMID 24036476)
- [Staurosporine results in increased autophagy of mitochondrion] which affects the localization of Phosphatidic Acids, in Brain, Neurons, Cells, Cultured, Mitochondrial Membranes (PMID 24036476)
- Staurosporine results in increased cell death, in PC12 Cells (PMID 28747609)
- Staurosporine results in increased neuron differentiation, in Retina, Neural Stem Cells, Cell Line, Transformed (PMID 23329662)
- Staurosporine results in increased positive regulation of apoptotic DNA fragmentation, in PC12 Cells (PMID 9751194)
- Staurosporine results in increased positive regulation of apoptotic DNA fragmentation, in Cerebral Cortex, Astrocytes, Cells, Cultured (PMID 26459185)
- CPE protein alternative form inhibits the reaction [Staurosporine results in increased positive regulation of cell death], in Brain, Neurons, Cells, Cultured (PMID 25426952)
- Staurosporine results in increased positive regulation of cell death, in Brain, Neurons, Cells, Cultured (PMID 25426952)
- Staurosporine promotes the reaction [Epinephrine results in increased positive regulation of CREB transcription factor activity], in PC12 Cells (PMID 17680988)
- Staurosporine results in increased positive regulation of cysteine-type endopeptidase activity involved in execution phase of apoptosis, in Hippocampus (PMID 22639866)
- Staurosporine inhibits the reaction [St 587 results in increased regulation of blood pressure], in Blood Vessels (PMID 1685570)
- Staurosporine inhibits the reaction [talipexole results in increased regulation of blood pressure], in Blood Vessels (PMID 1685570)
- Staurosporine results in decreased regulation of blood pressure, in Blood Vessels (PMID 1685570)
- Isoflurane inhibits the reaction [Staurosporine inhibits the reaction [15-Hydroxy-11 alpha,9 alpha-(epoxymethano)prosta-5,13-dienoic Acid results in increased vasoconstriction]], in Coronary Vessels (PMID 8694307)
- Staurosporine inhibits the reaction [15-Hydroxy-11 alpha,9 alpha-(epoxymethano)prosta-5,13-dienoic Acid results in increased vasoconstriction], in Coronary Vessels (PMID 8694307)
- Staurosporine inhibits the reaction [Tetradecanoylphorbol Acetate results in increased vasoconstriction], in Kidney (PMID 8764313)
